Dehydroepiandrosterone
Mus musculus, Comparative Toxicogenomics Database, MeSH D003687

Dehydroepiandrosterone results in increased expression of mRNA:
- Acox1, Cyp1b1 (PMID 10497882)

Dehydroepiandrosterone results in increased expression of protein:
- Acox1 (PMID 10497882)

Dehydroepiandrosterone binds to protein:
- Esr1 (PMID 19913605)

Dehydroepiandrosterone results in decreased expression of mRNA:
- G6pc1 (PMID 11228057)

Dehydroepiandrosterone results in increased activity of protein:
- Gpd1 (PMID 10497882)

Dehydroepiandrosterone affects the expression of protein:
- Sirt1 (PMID 20195491)

Dehydroepiandrosterone results in decreased expression of protein:
- Txnip (PMID 20195491)

Interactions in context:
- Dehydroepiandrosterone promotes the reaction [[ACOX1 protein results in increased metabolism of Palmitoyl Coenzyme A] which results in increased chemical synthesis of Hydrogen Peroxide] (PMID 10497882)
- CYP17A1 protein affects the chemical synthesis of Dehydroepiandrosterone (PMID 15666818)
- Dehydroepiandrosterone inhibits the reaction [benz(a)anthracene promotes the reaction [CYP1B1 protein results in increased metabolism of 9,10-Dimethyl-1,2-benzanthracene]] (PMID 10497882)
- Dehydroepiandrosterone inhibits the reaction [benz(a)anthracene results in increased expression of CYP1B1 mRNA] (PMID 10497882)
- Dehydroepiandrosterone inhibits the reaction [CYP1B1 protein results in increased metabolism of 9,10-Dimethyl-1,2-benzanthracene] (PMID 10497882)
- Dehydroepiandrosterone inhibits the reaction [Tetrachlorodibenzodioxin promotes the reaction [CYP1B1 protein results in increased metabolism of 9,10-Dimethyl-1,2-benzanthracene]] (PMID 10497882)
- Dehydroepiandrosterone inhibits the reaction [ascorbate-2-phosphate results in increased activity of G6PD protein] (PMID 19746226)
- benz(a)anthracene inhibits the reaction [Dehydroepiandrosterone results in increased activity of GPD1 protein] (PMID 10497882)
- Tetrachlorodibenzodioxin inhibits the reaction [Dehydroepiandrosterone results in increased activity of GPD1 protein] (PMID 10497882)
- HSD17B12 protein results in increased metabolism of Dehydroepiandrosterone (PMID 17641292)
- Dehydroepiandrosterone analog inhibits the reaction [KL protein results in increased hydrolysis of Glucuronides] (PMID 14701853)
- MAMLD1 affects the abundance of Dehydroepiandrosterone (PMID 21559465)
- Dehydroepiandrosterone binds to and results in increased activity of NR1I2 protein (PMID 33049310)

Effects on cell and tissue processes:
- [PRKAR1A gene mutant form results in increased activation of protein kinase A activity] which results in increased secretion of Dehydroepiandrosterone, in Plasma (PMID 29367455)
- [[monoethyl phthalate co-treated with mono-(2-ethylhexyl)phthalate co-treated with mono-isobutyl phthalate co-treated with monoisononylphthalate co-treated with mono-benzyl phthalate] results in increased dehydroepiandrosterone secretion] which results in increased secretion of Dehydroepiandrosterone, in Ovarian Follicle (PMID 31884101)
- [Dehydroepiandrosterone affects ovulation cycle process] which affects diestrus, in Ovary (PMID 38200540)
- bisphenol A promotes the reaction [[Dehydroepiandrosterone affects glucose metabolic process] which affects the abundance of Blood Glucose], in Serum (PMID 38200540)
- [Dehydroepiandrosterone affects glucose metabolic process] which affects the abundance of Blood Glucose, in Serum (PMID 38200540)
- Dehydroepiandrosterone inhibits the reaction [Amphetamine results in increased locomotion] (PMID 24739405)
- [[monoethyl phthalate co-treated with mono-(2-ethylhexyl)phthalate co-treated with mono-isobutyl phthalate co-treated with monoisononylphthalate co-treated with mono-benzyl phthalate] affects steroid hormone secretion] which results in increased secretion of Dehydroepiandrosterone, in Ovarian Follicle (PMID 31884101)
- [Heroin affects vitamin E metabolic process] which results in decreased abundance of Dehydroepiandrosterone, in Liver (PMID 36502556)
